Relations of Homo sapiens MED15 in Comparative Toxicogenomics Database, through Pathway Commons
Pathway Commons computed the links between genes from records about chemicals. Many just mean that two genes share a chemical or a treatment in the cited papers.

MED15 has its state changed by OGA.
MED15 is affected by FR900359 [PMID 37730182]; N(alpha)-methyl-L-tryptophan [PMID 31054353]; Selenium [PMID 19244175]; Vitamin E [PMID 19244175]; all-trans-retinoic acid [PMID 33167477]; aristolochic acid A [PMID 33212167]; benzo[a]pyrene [PMID 27901495, 30157460]; cadmium atom [PMID 35301059]; caffeine [PMID 35688186]; cisplatin [PMID 27392435, 27594783]; cobalt dichloride [PMID 19320972, 19376846]; copper(II) chloride [PMID 17211630]; cyclosporin A [PMID 25562108]; dicrotophos [PMID 28302478]; doxorubicin [PMID 29803840]; enzyme inhibitor [PMID 23301498]; ivermectin [PMID 32959892]; sulindac [PMID 11906190].